A glycan

Properties
* Mass: 2444.2
* Composition: (Gal)3 (GlcNAc)5 (LFuc)1 (Man)3 (Neu5Ac)1

This glycan is (Gal)3 (GlcNAc)5 (LFuc)1 (Man)3 (Neu5Ac)1.
KEGG glycan G03897

Cross-references
* CCSD
* GlyTouCan: G64662SH
* JCGGDB: JCGG-STR010538
